yetM
Bacillus subtilis 168, DBTBS 4.1

Genes
Genes Synonyms Direction Genome position Function COG ID
yetM
+ 790318..791427 COG0654HC

Operon evidence: Genome analysis
Reference:

Promoters

Binding factor Regulation Location Absolute position Binding seq.(cis-element) Experimental evidence
YetL Negative -5:+24 790264..790292 AATATAGTTAGGCGCCTAACTAATACATA Hirooka K, et al. (2009): FT, GS, RG
SigA Promoter -50:+10 790219..790278 TTGGCTTGGAGATGATTGACAGCTTTTCTTGGGACATAGTAAGGTAATATAGTTAGGCGC Hirooka K, et al. (2009): PE

Terminator

Terminator sequence Absolute position Position from stop codon Free energy [kcal/mol] Downstream of
TAAATAGGAAAAGTCCAGAAAGTGATTTCTGGACTTTTTAGTCTTGCTC
            >>>>>>>>>    <<<<<<<<<
791437..791458
10..31
-16.9
yetM
